Regulon: MetJ regulon
Species: Shewanella sp W3-18-1
Database: RegPrecise 3
Biological process: Methionine biosynthesis; Methionine metabolism
Effector: S-adenosylmethionine
Regulator family: MetJ
Regulator locus tag: Sputw3181_3555
Regulog: MetJ - Shewanellaceae
Regulator type: Transcription factor
Regulation mode: repressor
Size: 18 genes in 14 operons
Method: comparative genomics reconstruction; positions are relative to the first gene's start codon

Regulated operons:
Operon COG3126-metA
  Sites: GGACATGT-(0)-GGACATCC at -48 (score 5.3); GGACATCC-(0)-AGAAGTCT at -40 (score 6.3)
  COG3126 (Sputw3181_2707): Lipoprotein-related protein
  metA (Sputw3181_2706): Homoserine O-succinyltransferase (EC 2.3.1.46)
Operon metB-metL
  Sites: AGACGTCT-(0)-AAACGTCT at -102 (score 7.3); AGACGTCC-(0)-AGACATCT at -47 (score 7.2)
  metB (Sputw3181_3554): Cystathionine gamma-synthase (EC 2.5.1.48)
  metL (Sputw3181_3553): Aspartokinase (EC 2.7.2.4) / Homoserine dehydrogenase (EC 1.1.1.3)
Operon metT
  Sites: AAACATCT-(0)-AGACGTCT at -101 (score 7.1); AGACGTCT-(0)-AAATTGAC at -93 (score 5.3)
  metT (Sputw3181_3252): Methionine transporter MetT, NhaC antiporter family
Operon metK
  Site: AGCCGTCT-(0)-AGATGTAG at -59 (score 5.8)
  metK (Sputw3181_3302): S-adenosylmethionine synthetase (EC 2.5.1.6)
Operon metY
  Sites: AAAATTTT-(0)-AGACTTCT at -110 (score 5.5); AGACTTCT-(0)-AGATGTCT at -102 (score 6.9)
  metY (Sputw3181_3244): O-acetylhomoserine sulfhydrylase (EC 2.5.1.49) / O-succinylhomoserine sulfhydrylase (EC 2.5.1.48)
Operon metR
  Sites: GGGCGTCT-(0)-GGACGTCT at -97 (score 6.3); GGACGTCT-(0)-AGAAGTTT at -89 (score 6.4)
  metR (Sputw3181_0770): Homocysteine-responsive transcriptional regulator of methionine metabolism, LysR family
Operon metH
  Sites: GGACGTCT-(0)-ATACGTTT at -144 (score 6.3); ATACGTTT-(0)-AAATGTCC at -136 (score 5.7)
  metH (Sputw3181_0982): 5-methyltetrahydrofolate--homocysteine methyltransferase (EC 2.1.1.13)
Operon metJ
  Sites: AGATGTCT-(0)-GGACGTCT at -181 (score 7); GGACGTCT-(0)-AAATGTAC at -173 (score 6); AGGCGTTA-(0)-AGACGTTT at -134 (score 5.6); AGACGTTT-(0)-AGACGTCT at -126 (score 7.3); AGACGTCT-(0)-AAACATAA at -118 (score 6.1)
  metJ (Sputw3181_3555): S-adenosylmethionine-responsive transcriptional repressor MetJ
Operon msrA
  Site: AGCCATCT-(0)-AGACTTCT at -29 (score 6.5)
  msrA (Sputw3181_2125): Peptide methionine sulfoxide reductase MsrA (EC 1.8.4.11)
Operon metF
  Sites: GGACATGT-(0)-AGACGTCC at -100 (score 6); AGACGTCC-(0)-AAACGTCC at -92 (score 6.8)
  metF (Sputw3181_3552): 5,10-methylenetetrahydrofolate reductase (EC 1.5.1.20)
Operon btuB
  Sites: ATCCGTAT-(0)-AGACGTCT at -433 (score 6.2); AGACGTCT-(0)-ATAATGCT at -425 (score 5.5)
  btuB (Sputw3181_0767): TonB-dependent outer membrane transporter for vitamin B12
Operon pcbC-mdeA2
  Sites: AGAAGTAT-(0)-AGATGCCT at -147 (score 5.8); AGATGCCT-(0)-AGATGTGT at -139 (score 5.5)
  pcbC (Sputw3181_3445): putative 2OG-Fe(II) oxygenase
  mdeA2 (Sputw3181_3444): Methionine gamma-lyase (EC 4.4.1.11)
Operon mmuM-mmuP
  Sites: AGCCATCT-(0)-AAACATCT at -103 (score 6.4); AAACATCT-(0)-GGATGTTT at -95 (score 6)
  mmuM (Sputw3181_0088): Homocysteine S-methyltransferase (EC 2.1.1.10)
  mmuP (Sputw3181_0089): S-methylmethionine transporter
Operon metE
  Sites: AAACTTCT-(0)-AGACGTCC at -127 (score 6.6); AGACGTCC-(0)-AGACGCCC at -119 (score 6.5)
  metE (Sputw3181_0771): 5-methyltetrahydropteroyltriglutamate--homocysteine methyltransferase (EC 2.1.1.14)
